Curated chemical-gene interactions, Comparative Toxicogenomics Database
Organism: Bos taurus

The compound results in decreased susceptibility to protein:
- IL1B (PMID 8595929)

Interactions in context:
- the compound inhibits the reaction [[Estrogens co-treated with ALB protein] results in increased expression of S100G mRNA] (PMID 20149859)
- the compound inhibits the reaction [[Estrogens co-treated with ALB protein] results in increased expression of S100G protein] (PMID 20149859)
- the compound inhibits the reaction [tert-Butylhydroperoxide results in increased activity of PLA2G4A protein] (PMID 16291515)

Compound: Pertussis Toxin (MeSH D037342)
